Camostat mesylate
Type: chemical
Organism: Homo sapiens
Identifier: CID:5284360

Targets:
- Camostat mesylate (chemical) down-regulates the activity of TMPRSS2 by chemical inhibition. PMID 32142651